Organism: Rattus norvegicus
Source: PhosphoSitePlus regulatory sites

Modified sites with a known effect (2):
- S34 phosphorylation: YKPPAQKsIQEIQEL | domain Rho_GDI | function: molecular association, regulation | process: cell growth, altered | protein binding: RAC1 (disrupted); CDC42 iso1 (disrupted) | note: in response to bFGF stimulation | PMID 19103160
- S101 phosphorylation: LESFKKQsFVLKEGV | domain Rho_GDI | function: molecular association, regulation | process: cell growth, altered | protein binding: RAC1 (disrupted); CDC42 iso1 (disrupted) | note: in response to bFGF stimulation | PMID 19103160

Protein: Arhgdia (Rho GDP dissociation inhibitor alpha)
Protein type: Apoptosis; Cell adhesion; Cell development/differentiation; G protein regulator, misc.; Motility/polarity/chemotaxis
UniProt: Q5XI73
